Diagram represents the molecular cross-talk between TLR2 heterodimers with TLR6/TLR1 and GR through the participation of PI3K
Phosphatidylinositol 3-kinase interacts with the glucocorticoid receptor upon TLR2 activation. Sergio Arancibia, et al. J Cell Mol Med. 2011 Feb;15(2):339-349. PMC3822800, F5

The diagram represents the molecular cross-talk between TLR2 heterodimers with TLR6/TLR1 and GR through the participation of PI3K. Upon TLR2 agonist sensing, TIR domain phosphorylation in Tyrosine (P) recruits PI3K activating an atypical signalling pathway that promotes Akt activation through membrane phospholipids. Akt seems to repress NF-κB and AP-1 related genes that are classically induced by the MyD88-dependent TLR pathway. Upon dexamethasone treatment Tyr phosphorylation in position 598 and 663 promotes also PI3K recruitment through p85 subunit. Both receptors might compete the binding of the kinase (see dotted line) resulting in activation or repression of inflammatory genes, such as TNF-α.

Text mining of the figure suggests these Homo sapiens genes: TLR6, TLR1, TLR2, TIRAP, MYD88
